Reaction catalysed:
- D-octopine + NAD(+) + H2O = L-arginine + pyruvate + NADH + H(+)
Rhea reactions: D-octopine + NAD(+) + H2O = L-arginine + pyruvate + NADH + H(+) (RHEA:16285)

Swiss-Prot proteins (5 in 5 organisms):
- Agrobacterium tumefaciens (strain 15955): ocs (P0A395)
- Agrobacterium tumefaciens (strain Ach5): ocs (P0A394)
- Gillisella vitis (Agrobacterium vitis): ocs (P94210)
- Mizuhopecten yessoensis (Japanese scallop) (Patinopecten yessoensis): odh (Q8N0P0)
- Pecten maximus (King scallop) (Pilgrim's clam): odh1 (Q9BHM6)

This is EC 1.5.1.11, D-octopine dehydrogenase.
Other names: D-octopine synthase; octopine dehydrogenase; ODH
Class: Oxidoreductases (EC 1.-.-.-) > Acting on the CH-NH group of donors (EC 1.5.-.-) > With NAD(+) or NADP(+) as acceptor (EC 1.5.1.-)
Comments:
- Also acts, in the reverse direction, on L-ornithine, L-lysine and L-histidine.
